Automatic matches of the figure's words to Homo sapiens gene names (unchecked): JAK1, JAK2, JAK3, TYK2, CISH

Caption: Schematic representation of the canonical JAK/STAT signaling pathway. The JAK/STAT pathway transmits extracellular cytokine signals to the nucleus. Upon binding of a cytokine to its transmembrane receptor, receptor-associated JAKs are activated and phosphorylate STAT proteins. Activated STAT proteins translocate as either homo- or hetero-dimers to the nucleus and modulate target gene transcription. In a negative feedback loop, SOCS proteins are expressed and inhibit the JAK/STAT signaling cascade by suppressing JAK kinase activity, by competing with STAT proteins for binding to the receptor and/or by proteasomal degradation of the proteins.
Paper: JAK/STAT Cytokine Signaling at the Crossroad of NK Cell Development and Maturation. Dagmar Gotthardt, et al. Front Immunol. 2019;10:2590. PMC6861185, Figure 1
Pathway figure: Schematic representation of the canonical JAK/STAT signaling pathway
